Possible Homo sapiens genes, matched automatically to the figure's text: LIF, JAK2, STAT3

Caption: Inhibitory effects of SOCS-3 and SHP-1 on LIF-mediated gene expression. (a) The tyrosine kinase JAK2 and tyrosine phosphatase SHP-1 are constitutively expressed but remain inactive in the unstimulated corticotroph. In contrast, SOCS-3 expression in the unstimulated corticotroph is minimal. (b) LIF binding rapidly induces the LIF receptor (LIFR) and gp130 subunits to form a heterodimer receptor complex. Receptor complex formation leads to autophosphorylation of receptor-associated JAK2, followed by tyrosine phosphorylation of the receptor’s cytoplasmic domain and recruitment of STAT proteins to the receptor complex. Subsequent tyrosine phosphorylation of STATs enables homo- or heterodimerization of STAT proteins. The dimerized STAT complexes translocate to the nucleus and bind to specific STAT-binding elements in the promoter region of various genes, among them SOCS3. (c) The tyrosine phosphatase SHP-1 is activated by LIF, showing maximum catalytic activity at 30 minutes. JAK2 and its substrates are dephosphorylated by SHP-1. Thus, SHP-1 is a constitutively expressed and rapidly activated inhibitor of JAK-STAT signaling in the corticotroph. (d) STAT-dependent SOCS3 gene expression is induced severalfold by LIF within 30 minutes. SOCS-3 protein associated with JAK2 is detectable 40–60 minutes after LIF stimulation. Association of SOCS-3 with JAK2 inhibits JAK2 activity. Thus, SOCS-3 inhibits JAK-STAT signaling in the corticotroph, its expression rapidly up- and downregulated by LIF and negative autoregulation of its own STAT-dependent gene expression. SOCS-3 is rapidly degraded by a proteasome-dependent pathway, allowing the corticotroph to return to its basal state, in which it can once again be activated by LIF or other gp130 cytokines (see a). Reproduced from ref. with permission.
Paper: The central role of SOCS-3 in integrating the neuro-immunoendocrine interface. Christoph J. Auernhammer, et al. J Clin Invest. 2001 Dec 15;108(12):1735-1740. PMC209479, F2
Pathway figure: Inhibitory effects of SOCS-3 and SHP-1 on LIF-mediated gene expression
